Ro 41-1049
Homo sapiens, Comparative Toxicogenomics Database, MeSH C063456

Ro 41-1049 binds to protein:
- MAOA (PMID 21075085)

Interactions in context:
- Ro 41-1049 binds to and results in decreased activity of MAOA protein (PMID 7816197)
